D-glycero-D-manno-heptose 7-phosphate biosynthesis in Yersinia pestis bv. Antiqua (strain Antiqua)

Class: Carbohydrate biosynthesis

Sub-pathway: D-glycero-alpha-D-manno-heptose 7-phosphate and D-glycero-beta-D-manno-heptose 7-phosphate from sedoheptulose 7-phosphate
Step 1 of 1: Phosphoheptose isomerase, gene gmhA (YPA_2734), UniProt Q1C4C6, EC 5.3.1.28
  2 D-sedoheptulose 7-phosphate = D-glycero-alpha-D-manno-heptose 7-phosphate + D-glycero-beta-D-manno-heptose 7-phosphate [RHEA:27489]
  Cofactors: Zn(2+)
  Location: Cytoplasm
  Evidence for the pathway: by sequence model
